Leptin receptor antagonist attenuates experimental autoimmune thyroiditis in mice by regulating Treg/Th17 cell differentiation
Leptin receptor antagonist attenuates experimental autoimmune thyroiditis in mice by regulating Treg/Th17 cell differentiation. Wei Wang, et al. Front Endocrinol (Lausanne). 2022;13:1042511. PMC9630560, F8

Mechanism of leptin receptor antagonists attenuating experimental autoimmune thyroiditis. Leptin binds to the leptin receptor (ObR) on the surface of T CD4+ lymphocytes, transmits signals to the nucleus through the JAK2/STAT3 pathway (), promotes the transcription of RORγt, and then promotes the differentiation of T CD4+ lymphocytes into Th17 cells. Th17 cells mediate downstream immune responses through the production of IL-17, thereby leading to apoptosis/necrosis of thyroid cells. Treg can alleviate inflammatory response by inhibiting Th1, Th2 and Th17 cells. Treg and Th17 cells have antagonistic developmental programs and the differentiation of Treg inhibits Th17 differentiation (, ). On the other hand, Allo-aca can also bind to ObR of Treg cells to maintain Treg proliferation (). Therefore, leptin receptor antagonists alleviate thyroid cell apoptosis/necrosis in experimental autoimmune thyroiditis by inhibiting Th17 cell differentiation and promoting Treg differentiation and proliferation.
